Organisms with evidence: Populus trichocarpa
Source: PlantCyc 17.0

Steps:
1. geranylgeranyl pyrophosphate => (-)-ent-copalyl pyrophosphate (EC 5.5.1.13)
   enzyme: ent-copalyl diphosphate synthase [Setaria italica], encoded by Seita.9G351400, Seita.9G262400, Seita.2G144900, Seita.1G203600
   enzyme: ent-copalyl diphosphate synthase [Zea mays], encoded by Zm00001eb167120
   enzyme: ent-copalyl diphosphate synthase, encoded by Pavir.9KG170400, Pavir.3KG444700, Pavir.1KG339400, Pavir.9NG385700
   enzyme: ent-copalyl diphosphate synthase [Oryza sativa], encoded by CPS1; evidence: PMID 15341631. Note: The OsCPS1 gene isolated from Oryza sativa encodes an ent-copalyl diphosphate synthase (ent-CPD synthase). This recombinant enzyme expressed as a GST-fusion in E.coli was shown to convert geranylgeranyl diphosphate (GGDP) into ent-copalyl diphosphate. Unlike the other ent-copalyl diphosphate synthase encoded by OsCyc2, which is apparently involved in phytoalexins biosynthesis, OsCPS1 is involved in gibberellins biosynthesis [PMID 15341631, 15075394].
   enzyme: ent-copalyl diphosphate synthase [Oryza sativa], encoded by Cyc2 (CYC2); evidence: PMID 15341631. Note: The OsCyc2 gene isolated from Oryza sativa encodes an ent-copalyl diphosphate synthase (ent-CPD synthase). This recombinant enzyme expressed as a GST-fusion in E.coli was shown to convert geranylgeranyl diphosphate (GGDP) into ent-copalyl diphosphate. Unlike the other ent-copalyl diphosphate synthase encoded by OsCPS1, which is apparently involved in gibberellins biosynthesis, OsCyc2 is involved in phytoalexins biosynthesis.
   enzyme: ent-copalyl pyrophosphate synthase [Zea mays], encoded by Zm00001d032961; evidence: PMID 7696880
   enzyme: ent-copalyl diphosphate synthase [Arabidopsis thaliana], encoded by CPS (AT4G02780); evidence: PMID 12805613, 7994182. Note: The Arabidopsis thaliana ga1 mutants are male-sterile dwarfs whose mutant phenotypes can be restored by application of exogenous gibberellin (GA). These mutants contain reduced levels of GAs and the ent-kaurene synthase activity in cell-free preparations from ga1 mutants is very low compared to wild-type. The functional study of the CPS (GA1) demonstrated that the protein encoded by this gene has ent-kaurene synthase A activity, which is responsible for the conversion of geranylgeranyl diphosphate (GGPP) into ent-kaurene biosynthesis intermediate: copalyl diphosphate (CPP). The gene was expressed in E.coli where it was shown to convert GGPP into CPP.
   enzyme: ent-copalyl diphosphate synthase [Zea mays], encoded by cpps2. Note: CPPS2, aka AN2 is an ent-copalyl diphosphate (ent-CPP) synthase from maize that has been functionally characterized following expression in E.coli and partial purification. The sequence associated with this enzyme was obtained from a maize inbred variety known as CO387 [PMID 16307364, 21402917]. A related CPPS protein, AN1 [anther ear1) from maize also has this enzymatic activity (Genbank Ref_Seq: NM_001111859, UniProt Q41771). However, while AN1 appears to be involved largely in gibberellin metabolism, CPPS2 is more likely to serve in the production of defense compounds, such as the kauralexins, because its transcript levels are upregulated in response to the fungal pathogens Fusarium graminearum, Ustilago maydis, and Rhizopus microsporus[PMID 18564380, 16307364, 21402917].
   enzyme: ent-kaurene synthase [Physcomitrium patens], encoded by CPS/KS; evidence: PMID 17064690. Note: A cDNA clone was isolated from the moss Physcomitrella patens and recombinantly expressed and characterized. The expressed protein is a bifunctional enzyme with similarity to the fungal bifunctional copalyl diphosphate synthase (CPS) and ent-kaurene synthase (KS). This enzyme catalyzes the conversion of all-trans-geranyl-geranyl diphosphate into ent-16-a-hydroxy-kaurene without the formation of the intermediate copalyl diphosphate as observed in higher plants. By mutation complementation studies, it was shown that the enzyme sequence has the signature motifs DVDD and DDYFD. The DVDD motif has the CPS actvity and the DDYFD has the KS activity.
2. (-)-ent-copalyl pyrophosphate => pyrophosphate + ent-kaurene (EC 4.2.3.19)
   enzyme: ent-kaurene synthase [Fragaria x ananassa], gene not recorded (protein FXAC_11G13021.T1)
   enzyme: ent-kaurene synthase [Arabidopsis thaliana], encoded by KS1 (AT1G79460); evidence: PMID 11722763, 9536043, 12805613. Note: The Arabidopsis thaliana ga2-1 mutant is a non-germinating, extreme dwarf whose mutant phenotypes is similar to that observed for the strong ga1 alleles and can be restored by exogenous application of ent-kaurene. Cell-free preparations from ga2 mutant siliques lack ent-kaurene synthase activity. The functional study of the KS1 gene (also known as GA2) demonstrated that the protein (AtKS1) encoded by this gene has ent-kaurene synthase B activity, which is responsible for the conversion of copalyl diphosphate (CPP) into ent-kaurene. The gene was expressed in E.coli where it was shown to convert a significant amount of CPP into ent-kaurene.
   enzyme: ent-kaurene synthase [Setaria italica], encoded by Seita.7G233500, Seita.7G233600
   enzyme: ent-kaurene synthase [Zea mays], encoded by TPS1; evidence: PMID 12481088. Note: The TPS1 gene was isolated from a maize EST library based on sequence similarities with terpene synthases from other species. This gene was characterized by heterologous expression in Escherichia coli where it was shown to encode a terpene synthase. The bacterial extract containing the heterologous protein was incubated in the presence of geranyl diphosphate, (2E,6E)-farnesyl diphosphate and geranylgeranyl diphosphate. The enzyme did not accept geranylgeranyl diphosphate as substrate. In the presence of (2E,6E)-farnesyl diphosphate, the enzyme produces three acyclic sesquiterpenes: (2E,6E)-farnesol (45%), (3R,6E)-nerolidol (29%) and (E)-β-farnesene (26%). In the presence of geranyl diphosphate, the enzyme produces two acyclic monoterpenes: (3R)-linalool and geraniol. A chiral analysis of linalool showed that it was almost exclusively in its (3R)-enantiomeric form. Divalent cations are required for activity. Mg2+ and Mn2+ ions gave substantial activity (the highest activity was obtained with Mg2+ at 5 mM). The respective Km values for Mg2+ and Mn2+ are 470 and 26 μM.
   enzyme: ent-kaurene synthase, encoded by Pavir.7NG404900, Pavir.7KG337500
   enzyme: ent-kaurene synthase [Cucurbita maxima], encoded by KSB; evidence: PMID 15287973. Note: As part of a preliminary survey of orphan enzymatic activities performed in the summer of 2004 by Pouliot et al., this protein was confirmed to catalyze an enzymatic orphan for which no sequence information was initially believed to be available ('orphan activity'). See.
3. ent-kaurene + dioxygen + a reduced [NADPH-hemoprotein reductase] => ent-kaurenol + H2O + an oxidized [NADPH-hemoprotein reductase] (EC 1.14.13.78)
   enzyme: ent-kaurene oxidase [Arabidopsis thaliana], encoded by GA3 (AT5G25900); evidence: PMID 11722763, 9671797, 9952446. Note: The Arabidopsis GA3 gene was expressed in yeast and shown to encode for an enzyme (KO, ent-kaurene oxidase) catalyzing the three steps of the gibberellin biosynthesis pathway from ent-kaurene to ent-kaurenoic acid (KA). Those three steps, involving the sequential triple hydroxylation of the same carbon position (C-19 methyl group), go as follows: ent-kaurene to ent-kaurenol (step1) to ent-kaurenal (step2) to KA (step3).
   enzyme: ent-kaur-16-ene oxidase [Pisum sativum], encoded by KO1; evidence: PMID 14988475. Note: The Pisum sativum KO1 gene encodes a protein with ent-kaurene oxidase activity, as was shown by heterologously expressing the gene in Saccharomyces cerevisiae. Three dawrf mutant plants with defects in the PsKO1 gene have been isolated: lh-1, lh-2 and lh-3.
4. ent-kaurenol + a reduced [NADPH-hemoprotein reductase] + dioxygen => ent-kaurenal + an oxidized [NADPH-hemoprotein reductase] + H2O (EC 1.14.13.78)
   enzyme: ent-kaurene oxidase [Arabidopsis thaliana], encoded by GA3 (AT5G25900); evidence: PMID 11722763, 9671797, 9952446. Note: The Arabidopsis GA3 gene was expressed in yeast and shown to encode for an enzyme (KO, ent-kaurene oxidase) catalyzing the three steps of the gibberellin biosynthesis pathway from ent-kaurene to ent-kaurenoic acid (KA). Those three steps, involving the sequential triple hydroxylation of the same carbon position (C-19 methyl group), go as follows: ent-kaurene to ent-kaurenol (step1) to ent-kaurenal (step2) to KA (step3).
   enzyme: ent-kaur-16-en-19-ol oxidase [Pisum sativum], encoded by KO1; evidence: PMID 14988475. Note: The Pisum sativum KO1 gene encodes a protein with ent-kaurene oxidase activity, as was shown by heterologously expressing the gene in Saccharomyces cerevisiae. Three dawrf mutant plants with defects in the PsKO1 gene have been isolated: lh-1, lh-2 and lh-3.
5. ent-kaurenal + a reduced [NADPH-hemoprotein reductase] + dioxygen => ent-kaur-16-en-19-oate + an oxidized [NADPH-hemoprotein reductase] + H2O + H+ (EC 1.14.13.78)
   enzyme: ent-kaurene oxidase [Arabidopsis thaliana], encoded by GA3 (AT5G25900); evidence: PMID 11722763, 9671797, 9952446. Note: The Arabidopsis GA3 gene was expressed in yeast and shown to encode for an enzyme (KO, ent-kaurene oxidase) catalyzing the three steps of the gibberellin biosynthesis pathway from ent-kaurene to ent-kaurenoic acid (KA). Those three steps, involving the sequential triple hydroxylation of the same carbon position (C-19 methyl group), go as follows: ent-kaurene to ent-kaurenol (step1) to ent-kaurenal (step2) to KA (step3).
   enzyme: ent-kaur-16-en-19-al oxidase [Pisum sativum], encoded by KO1; evidence: PMID 14988475. Note: The Pisum sativum KO1 gene encodes a protein with ent-kaurene oxidase activity, as was shown by heterologously expressing the gene in Saccharomyces cerevisiae. Three dawrf mutant plants with defects in the PsKO1 gene have been isolated: lh-1, lh-2 and lh-3.
6. ent-kaur-16-en-19-oate + dioxygen + a reduced [NADPH-hemoprotein reductase] => ent-7α-hydroxykaur-16-en-19-oate + H2O + an oxidized [NADPH-hemoprotein reductase] (EC 1.14.13.79)
   enzyme: ent-kaurenoate oxidase [Arabidopsis thaliana], encoded by KAO2 (AT2G32440); evidence: PMID 11172076. Note: The Arabidopsis KAO2 gene was expressed in yeast and shown to encode for an enzyme (KAO, ent-kaurenoic acid oxidase) catalyzing the three steps of the gibberellin biosynthesis pathway from ent-kaurenoic acid (KA) to GA12. Those three steps, involving the sequential triple hydroxylation at carbon positions C-7 and C-6, go as follows: KA to ent-7α-hydroxy kaurenoic acid (7OH-KA) (step1) to GA12-aldehyde (step2) to GA12 (step3). KAO2, heterologously expressed in yeast was shown to convert KA to 7OH-KA and GA12; GA12-aldehyde was not detected. This C-7 oxidase belongs to the superfamily of CYP88A cytochrome P450s. The enzyme has not been purified to homogeneity for kinetic studies.
   enzyme: ent-kaurenoic acid oxidase [Zea mays], encoded by Zm00001d045563; evidence: PMID 7549486, 11172076. Note: Functional assignment is based on bioassays of d3 mutants indicating block in early GA synthesis and subsequently, the similarity to well-characterized orthologs in barley and Arabidopsis
   enzyme: ent-kaurenoate oxidase [Pisum sativum], encoded by KAO1; evidence: PMID 12529541. Note: The Pisum sativum KAO1 gene was expressed in the yeast Saccharomyces cerevisiae and was shown to encode for a protein with ent-kaurenoate oxidase activity able to catalyze the three consecutive steps of conversion of ent-kaurenoic acid to GA12 via the intermediates ent-7α-hydroxykaurenoic acid and GA12-aldehyde (both of which were detected). Although both of these intermediates could also be converted to the final product GA12, the conversion was achieved with a lesser efficiency than when ent-kaurenoic acid was used as substrate. Two additional compounds were detected in the reaction medium: 7β-hydroxy-kaurenolide and ent-6α,7α-dihydroxykaurenoic acid. A five base-pair deletion in the KAO1 gene segregates with the dwarf mutant phenotype of na plants.
   enzyme: ent-kaurenoate oxidase [Pisum sativum], encoded by KAO2; evidence: PMID 12529541. Note: The Pisum sativum KAO2 gene was expressed in the yeast Saccharomyces cerevisiae and was shown to encode for a protein with ent-kaurenoate oxidase activity able to catalyze the three consecutive steps of conversion of ent-kaurenoic acid to GA12 via the intermediates ent-7α-hydroxykaurenoic acid and GA12-aldehyde (both of which were detected). Although both of these intermediates could also be converted to the final product GA12, the conversion was achieved with a lesser efficiency than when ent-kaurenoic acid was used as substrate. Two additional compounds were detected in the reaction medium: 7β-hydroxy-kaurenolide and ent-6α,7α-dihydroxykaurenoic acid. The PsKAO2 protein appears to be more active then PsKAO1 at least when heterologously expressed in yeast. Moreover, PsKAO2 could convert stachenoic acid and trachylobanic acid to their ent-7α-hydroxy- and ent-6α,7α-dihydroxy- forms, which PsKAO1 did not achieve.
   enzyme: ent-kaurenoate oxidase [Arabidopsis thaliana], encoded by KAO1 (AT1G05160); evidence: PMID 11172076. Note: The Arabidopsis KAO1 gene was expressed in yeast and shown to encode for an enzyme (KAO, ent-kaurenoic acid oxidase) catalyzing the three steps of the gibberellin biosynthesis pathway from ent-kaurenoic acid to GA12. Those three steps, involving the sequential triple hydroxylation at carbon positions C-7 and C-6, go as follows: KA to ent-7α-hydroxy kaurenoic acid (7OH-KA) (step1) to GA12-aldehyde (step2) to GA12 (step3). KAO1, heterologously expressed in yeast was shown to convert KA to 7OH-KA and GA12; GA12-aldehyde was not detected but, when used as a substrate, was converted to GA12. This C-7 enzyme belongs to the superfamily of CYP88A cytochrome P450s. The enzyme has not been purified to homogeneity for kinetic studies.
7. ent-7α-hydroxykaur-16-en-19-oate + a reduced [NADPH-hemoprotein reductase] + dioxygen => gibberellin A12-aldehyde + an oxidized [NADPH-hemoprotein reductase] + H2O (EC 1.14.13.79)
   enzyme: ent-kaurenoate oxidase [Arabidopsis thaliana], encoded by KAO2 (AT2G32440); evidence: PMID 11172076. Note: The Arabidopsis KAO2 gene was expressed in yeast and shown to encode for an enzyme (KAO, ent-kaurenoic acid oxidase) catalyzing the three steps of the gibberellin biosynthesis pathway from ent-kaurenoic acid (KA) to GA12. Those three steps, involving the sequential triple hydroxylation at carbon positions C-7 and C-6, go as follows: KA to ent-7α-hydroxy kaurenoic acid (7OH-KA) (step1) to GA12-aldehyde (step2) to GA12 (step3). KAO2, heterologously expressed in yeast was shown to convert KA to 7OH-KA and GA12; GA12-aldehyde was not detected. This C-7 oxidase belongs to the superfamily of CYP88A cytochrome P450s. The enzyme has not been purified to homogeneity for kinetic studies.
   enzyme: ent-kaurenoic acid oxidase [Zea mays], encoded by Zm00001d045563; evidence: PMID 7549486, 11172076. Note: Functional assignment is based on bioassays of d3 mutants indicating block in early GA synthesis and subsequently, the similarity to well-characterized orthologs in barley and Arabidopsis
   enzyme: ent-kaurenoate oxidase [Pisum sativum], encoded by KAO1; evidence: PMID 12529541. Note: The Pisum sativum KAO1 gene was expressed in the yeast Saccharomyces cerevisiae and was shown to encode for a protein with ent-kaurenoate oxidase activity able to catalyze the three consecutive steps of conversion of ent-kaurenoic acid to GA12 via the intermediates ent-7α-hydroxykaurenoic acid and GA12-aldehyde (both of which were detected). Although both of these intermediates could also be converted to the final product GA12, the conversion was achieved with a lesser efficiency than when ent-kaurenoic acid was used as substrate. Two additional compounds were detected in the reaction medium: 7β-hydroxy-kaurenolide and ent-6α,7α-dihydroxykaurenoic acid. A five base-pair deletion in the KAO1 gene segregates with the dwarf mutant phenotype of na plants.
   enzyme: ent-kaurenoate oxidase [Pisum sativum], encoded by KAO2; evidence: PMID 12529541. Note: The Pisum sativum KAO2 gene was expressed in the yeast Saccharomyces cerevisiae and was shown to encode for a protein with ent-kaurenoate oxidase activity able to catalyze the three consecutive steps of conversion of ent-kaurenoic acid to GA12 via the intermediates ent-7α-hydroxykaurenoic acid and GA12-aldehyde (both of which were detected). Although both of these intermediates could also be converted to the final product GA12, the conversion was achieved with a lesser efficiency than when ent-kaurenoic acid was used as substrate. Two additional compounds were detected in the reaction medium: 7β-hydroxy-kaurenolide and ent-6α,7α-dihydroxykaurenoic acid. The PsKAO2 protein appears to be more active then PsKAO1 at least when heterologously expressed in yeast. Moreover, PsKAO2 could convert stachenoic acid and trachylobanic acid to their ent-7α-hydroxy- and ent-6α,7α-dihydroxy- forms, which PsKAO1 did not achieve.
   enzyme: ent-kaurenoate oxidase [Arabidopsis thaliana], encoded by KAO1 (AT1G05160); evidence: PMID 11172076. Note: The Arabidopsis KAO1 gene was expressed in yeast and shown to encode for an enzyme (KAO, ent-kaurenoic acid oxidase) catalyzing the three steps of the gibberellin biosynthesis pathway from ent-kaurenoic acid to GA12. Those three steps, involving the sequential triple hydroxylation at carbon positions C-7 and C-6, go as follows: KA to ent-7α-hydroxy kaurenoic acid (7OH-KA) (step1) to GA12-aldehyde (step2) to GA12 (step3). KAO1, heterologously expressed in yeast was shown to convert KA to 7OH-KA and GA12; GA12-aldehyde was not detected but, when used as a substrate, was converted to GA12. This C-7 enzyme belongs to the superfamily of CYP88A cytochrome P450s. The enzyme has not been purified to homogeneity for kinetic studies.
8. gibberellin A12-aldehyde + a reduced [NADPH-hemoprotein reductase] + dioxygen => gibberellin A12 + an oxidized [NADPH-hemoprotein reductase] + H2O + H+ (EC 1.14.13.79)
   enzyme: ent-kaurenoate oxidase [Arabidopsis thaliana], encoded by KAO2 (AT2G32440); evidence: PMID 11172076. Note: The Arabidopsis KAO2 gene was expressed in yeast and shown to encode for an enzyme (KAO, ent-kaurenoic acid oxidase) catalyzing the three steps of the gibberellin biosynthesis pathway from ent-kaurenoic acid (KA) to GA12. Those three steps, involving the sequential triple hydroxylation at carbon positions C-7 and C-6, go as follows: KA to ent-7α-hydroxy kaurenoic acid (7OH-KA) (step1) to GA12-aldehyde (step2) to GA12 (step3). KAO2, heterologously expressed in yeast was shown to convert KA to 7OH-KA and GA12; GA12-aldehyde was not detected. This C-7 oxidase belongs to the superfamily of CYP88A cytochrome P450s. The enzyme has not been purified to homogeneity for kinetic studies.
   enzyme: ent-kaurenoic acid oxidase [Zea mays], encoded by Zm00001d045563; evidence: PMID 7549486, 11172076. Note: Functional assignment is based on bioassays of d3 mutants indicating block in early GA synthesis and subsequently, the similarity to well-characterized orthologs in barley and Arabidopsis
   enzyme: ent-kaurenoate oxidase [Pisum sativum], encoded by KAO1; evidence: PMID 12529541. Note: The Pisum sativum KAO1 gene was expressed in the yeast Saccharomyces cerevisiae and was shown to encode for a protein with ent-kaurenoate oxidase activity able to catalyze the three consecutive steps of conversion of ent-kaurenoic acid to GA12 via the intermediates ent-7α-hydroxykaurenoic acid and GA12-aldehyde (both of which were detected). Although both of these intermediates could also be converted to the final product GA12, the conversion was achieved with a lesser efficiency than when ent-kaurenoic acid was used as substrate. Two additional compounds were detected in the reaction medium: 7β-hydroxy-kaurenolide and ent-6α,7α-dihydroxykaurenoic acid. A five base-pair deletion in the KAO1 gene segregates with the dwarf mutant phenotype of na plants.
   enzyme: ent-kaurenoate oxidase [Pisum sativum], encoded by KAO2; evidence: PMID 12529541. Note: The Pisum sativum KAO2 gene was expressed in the yeast Saccharomyces cerevisiae and was shown to encode for a protein with ent-kaurenoate oxidase activity able to catalyze the three consecutive steps of conversion of ent-kaurenoic acid to GA12 via the intermediates ent-7α-hydroxykaurenoic acid and GA12-aldehyde (both of which were detected). Although both of these intermediates could also be converted to the final product GA12, the conversion was achieved with a lesser efficiency than when ent-kaurenoic acid was used as substrate. Two additional compounds were detected in the reaction medium: 7β-hydroxy-kaurenolide and ent-6α,7α-dihydroxykaurenoic acid. The PsKAO2 protein appears to be more active then PsKAO1 at least when heterologously expressed in yeast. Moreover, PsKAO2 could convert stachenoic acid and trachylobanic acid to their ent-7α-hydroxy- and ent-6α,7α-dihydroxy- forms, which PsKAO1 did not achieve.
   enzyme: ent-kaurenoate oxidase [Arabidopsis thaliana], encoded by KAO1 (AT1G05160); evidence: PMID 11172076. Note: The Arabidopsis KAO1 gene was expressed in yeast and shown to encode for an enzyme (KAO, ent-kaurenoic acid oxidase) catalyzing the three steps of the gibberellin biosynthesis pathway from ent-kaurenoic acid to GA12. Those three steps, involving the sequential triple hydroxylation at carbon positions C-7 and C-6, go as follows: KA to ent-7α-hydroxy kaurenoic acid (7OH-KA) (step1) to GA12-aldehyde (step2) to GA12 (step3). KAO1, heterologously expressed in yeast was shown to convert KA to 7OH-KA and GA12; GA12-aldehyde was not detected but, when used as a substrate, was converted to GA12. This C-7 enzyme belongs to the superfamily of CYP88A cytochrome P450s. The enzyme has not been purified to homogeneity for kinetic studies.

Genes (27): Seita.9G351400, Zm00001eb167120, Pavir.9KG170400, Pavir.3KG444700, CPS1, Cyc2, Seita.9G262400, Zm00001d032961, Pavir.1KG339400, Pavir.9NG385700, CPS, cpps2, CPS/KS, Seita.2G144900, Seita.1G203600, KS1, Seita.7G233500, TPS1, Seita.7G233600, Pavir.7NG404900, Pavir.7KG337500, KSB, GA3, KO1, KAO2, Zm00001d045563, KAO1

This is the pathway superpathway of gibberellin GA₁₂ biosynthesis

Identifier: PWY-5053
Pathway class: Gibberellin and Gibberellin Precursor Biosynthesis
Sub-pathways: gibberellin A₁₂ biosynthesis; ent-kaurene biosynthesis I
Expected taxonomic range: Rhizobium phaseoli; Bacillus; Azospirillum brasilense; Fusarium fujikuroi; Streptophytina; Acetobacter
References: PMID 11986764, 16236158

Summary:
Note: The existence of this superpathway in poplar has been computationally predicted. A preliminary review by a curator indicates that the pathway might be relevant in poplar. Most importantly, GA12, which is derived from ent-kaurene, and many of its downstream products have been detected in Populus species [PMID 10888850, 11941469, 11867101, 19228336] and the steps of GA12 biosynthesis appear to be conserved among higher plants [PMID 16236158]. In addition, there is evidence for the transcription of a putative ent-copalyl diphosphate synthase in Populus tremula [PMID 16236158]. Nevertheless, the existence of this pathway in poplar has not been experimentally verified. For more information on the pathway please refer to the corresponding PlantCyc pathway linked to this page and please refer to the component subpathways linked to this pathway.
